Organism: Homo sapiens

Regulation collected from pathway and interaction resources:
1. STAT3 (Signal transducer and activator of transcription 3) induces transcription of [this gene product] [ExTRI, NTNU.Curated; PMID 20603107, 23284999]
2. AR (Androgen receptor) regulates transcription of [this gene product] [HTRIdb; PMID 20610535]
3. SREBF2 (Sterol regulatory element-binding protein 2) induces transcription of [this gene product] [ExTRI, NTNU.Curated; PMID 19915177]
4. hsa-miR-21 targets the mRNA of [this gene product] [miRTarBase; PMID 26455824, 26741162]
5. hsa-miR-210-3p targets the mRNA of [this gene product] [miRTarBase; PMID 19826008]

Intercellular roles and location: intracellular, receptor

Target: DDAH1
Identifier: O94760
Protein name: N(G),N(G)-dimethylarginine dimethylaminohydrolase 1